naphthopyrone biosynthetic gene cluster from Aspergillus nidulans FGSC A4 (MIBiG BGC0000107)

Organism: Aspergillus nidulans FGSC A4 (NCBI taxon 227321)
Biosynthetic class: PKS, Type I
Locus: BN001302.1, positions 1136055-1142873
Annotation: completeness partial, quality questionable.

naphthopyrone is an intermediate to the spore pigment, a pathway that isn't clustered

Compounds
- naphthopyrone

Genes, in cluster order
- wA (ANIA_08209, CBF74114.1): Conidial yellow pigment biosynthesis polyketide synthase (PKS)(EC 2.3.1.-) [Source:UniProtKB/Swiss-Prot;Acc:Q03149]. predicted role: biosynthetic; domain order SAT - PKS_KS(Iterative-KS) - PKS_AT - PT - ACP - PP-binding - Thioesterase

References: PMID 1465094